MNXR201411: reaction in the MetaNetX namespace

Reaction: sphinga-4E,14Z-dienine-1-phosphate (MNXM1114805) [side 1] = sphinga-4E,14Z-dienine-1-phosphate (MNXM1114805) [side 2]
Mass and charge balanced. Transport between compartments.

The same reaction in each source database:
- Rhea 70207: sphinga-4E,14Z-dienine-1-phosphate(in) = sphinga-4E,14Z-dienine-1-phosphate(out)
